MNXR200300: reaction in the MetaNetX namespace

Reaction: S-adenosyl-L-homocysteine + diphosphate + a [SimA NRPS]-intermediate 5 + 2 H(+) + AMP = S-adenosyl-L-methionine + a [SimA NRPS]-intermediate 4 + (E)-2-Butenyl-4-methyl-threonine + ATP
Mass and charge balanced.
Compounds:
- S-adenosyl-L-homocysteine (MNXM1102167; chebi:57856), C14H20N6O5S, charge 0, SMILES NC1=NC=NC2=C1N=CN2[C@@H]1O[C@H](CSCC[C@H]([NH3+])C(=O)[O-])[C@@H](O)[C@H]1O
- diphosphate (MNXM11; chebi:33019), HO7P2, charge -3, SMILES [H]OP(=O)([O-])OP(=O)([O-])[O-]
- a [SimA NRPS]-intermediate 5 (MNXM1563118; metacycM:SimA-Intermediate-5), C47H85N8O14PS*2, charge 0, SMILES [*]N[C@@H](COP(=O)([O-])OCC(C)(C)[C@@H](O)C(=O)NCCC(=O)NCCSC(=O)[C@H]([C@H](O)[C@H](C)C/C=C/C)N(C)C(=O)[C@H](C(C)C)N(C)C(=O)[C@H](CC(C)C)N(C)C(=O)[C@H](CC(C)C)N(C)C(=O)[C@@H](C)[NH3+])C([*])=O
- H(+) (MNXM1; mnx:PROTON), H, charge 1, SMILES [H+]
- AMP (MNXM728294; chebi:456215), C10H12N5O7P, charge -2, SMILES NC1=NC=NC2=C1N=CN2[C@@H]1O[C@H](COP(=O)([O-])[O-])[C@@H](O)[C@H]1O
- S-adenosyl-L-methionine (MNXM1363767; chebi:59789), C15H23N6O5S, charge 1, SMILES C[S+](CC[C@H]([NH3+])C(=O)[O-])C[C@H]1O[C@@H](N2C=NC3=C2N=CN=C3N)[C@H](O)[C@@H]1O
- a [SimA NRPS]-intermediate 4 (MNXM1563117; metacycM:SimA-Intermediate-4), C37H68N7O12PS*2, charge 0, SMILES [*]N[C@@H](COP(=O)([O-])OCC(C)(C)[C@@H](O)C(=O)NCCC(=O)NCCSC(=O)[C@H](C(C)C)N(C)C(=O)[C@H](CC(C)C)N(C)C(=O)[C@H](CC(C)C)N(C)C(=O)[C@@H](C)[NH3+])C([*])=O
- (E)-2-Butenyl-4-methyl-threonine (MNXM31446; chebi:29458), C9H17NO3, charge 0, SMILES C/C=C/C[C@@H](C)[C@@H](O)[C@H](N)C(=O)O
- ATP (MNXM3; chebi:30616), C10H12N5O13P3, charge -4, SMILES NC1=NC=NC2=C1N=CN2[C@@H]1O[C@H](COP(=O)([O-])OP(=O)([O-])OP(=O)([O-])[O-])[C@@H](O)[C@H]1O
EC numbers: 6.2.1

The same reaction in each source database:
- MetaCyc RXN-23799: ATP + (4R)-4-[(E)-2-butenyl]-4-methyl-L-threonine + S-adenosyl-L-methionine + a [SimA NRPS]-intermediate 4 => a [SimA NRPS]-intermediate 5 + S-adenosyl-L-homocysteine + AMP + diphosphate + 2 H+
